One subsystem of iECW_1372, a genome-scale metabolic model of Escherichia coli W: 38 reactions and 29 genes.

reaction | equation | compartment | EC | gene rule | PMID
D-alanine-D-alanine dipeptidase | D-Alanyl-D-alanine + H2O → 2 D-Alanine | cytosol | 3.4.13.22 | ddpX | -
Murein L,D-endopeptidase (murein5px3p) (periplasm) | H2O + Two disacharide linked murein units, pentapeptide corsslinked tripeptide (A2pm->A2pm) (middle of chain) → Two linked disacharide pentapeptide and tripeptide murein units (uncrosslinked, middle of chain) | periplasm | - | - | -
Murein L,D-endopeptidase (murein3px3p) (periplasm) | H2O + Two disacharide linked murein units, tripeptide crosslinked tripeptide (A2pm->A2pm) (middle of chain) → Two linked disacharide tripeptide murein units (uncrosslinked, middle of chain) | periplasm | - | - | -
Murein lytic transglycosylase (murein3p3p) (periplasm) | Two linked disacharide tripeptide murein units (uncrosslinked, middle of chain) → 2 N-Acetyl-D-glucosamine(anhydrous)N-Acetylmuramyl-tripeptide | periplasm | - | emtA or mltC or mltF or slt or mltA or mltB | -
N-Acetyl-D-glucosamine(anhydrous)N-Acetylmuramyl-tripeptide amidase (periplasm) | N-Acetyl-D-glucosamine(anhydrous)N-Acetylmuramyl-tripeptide + H2O → L-alanine-D-glutamate-meso-2,6-diaminoheptanedioate + N-Acetyl-D-glucosamine(anhydrous)N-Acetylmuramic acid | periplasm | - | amiA or amiC or amiB | -
Tripeptide (LalaDgluMdap) transport via ABC system (periplasm) | L-alanine-D-glutamate-meso-2,6-diaminoheptanedioate [periplasm] + ATP [cytosol] + H2O [cytosol] → L-alanine-D-glutamate-meso-2,6-diaminoheptanedioate [cytosol] + ADP [cytosol] + H+ [cytosol] + Phosphate [cytosol] | several | - | mppA and oppB and oppC and oppD and oppF | -
L-alanyl-gamma-D-glutamyl-meso-diaminopimelate hydrolase | L-alanine-D-glutamate-meso-2,6-diaminoheptanedioate + H2O → Meso-2,6-Diaminoheptanedioate + L-alanine-D-glutamate | cytosol | - | mpaA | -
L-alanyl-gamma-glutamate epimerase | L-alanine-D-glutamate ⇌ L-alanine-L-glutamate | cytosol | 5.1.1.20 | ycjG | -
L-alanyl-gamma-L-glutamate peptidase | L-alanine-L-glutamate + H2O → L-Alanine + L-Glutamate | cytosol | 3.4.13.18 | pepD | -
UDP-N-acetylmuramate:L-alanyl-gamma-D-glutamyl-meso-diaminopimelate ligase | L-alanine-D-glutamate-meso-2,6-diaminoheptanedioate + ATP + UDP-N-acetylmuramate → ADP + H+ + Phosphate + UDP-N-acetylmuramoyl-L-alanyl-D-gamma-glutamyl-meso-2,6-diaminopimelate | cytosol | - | mpl | -
GlcNAc-anhMurNAc transport in via proton symport (periplasm) | N-Acetyl-D-glucosamine(anhydrous)N-Acetylmuramic acid [periplasm] + H+ [periplasm] → N-Acetyl-D-glucosamine(anhydrous)N-Acetylmuramic acid [cytosol] + H+ [cytosol] | several | - | ampG | -
N-Acetyl-D-glucosamine(anhydrous)N-Acetylmuramyl beta -1,4-N-acetylglucosaminidase | N-Acetyl-D-glucosamine(anhydrous)N-Acetylmuramic acid + H2O → N-Acetyl-D-glucosamine + 1,6-anhydrous-N-Acetylmuramate | cytosol | - | nagZ | -
N-acetylglucosamine kinase | N-Acetyl-D-glucosamine + ATP → N-Acetyl-D-glucosamine 6-phosphate + ADP + H+ | cytosol | 2.7.1.59 | nagK | -
1,6-anhydrous-N-Acetylmuramate kinase | 1,6-anhydrous-N-Acetylmuramate + ATP + H2O → N-acetylmuramate 6-phosphate + ADP + H+ | cytosol | - | anmK | -
GlcNAc-anhMurNAc tripeptide transport in via proton symport (periplasm) | N-Acetyl-D-glucosamine(anhydrous)N-Acetylmuramyl-tripeptide [periplasm] + H+ [periplasm] → N-Acetyl-D-glucosamine(anhydrous)N-Acetylmuramyl-tripeptide [cytosol] + H+ [cytosol] | several | - | ampG | -
N-Acetyl-D-glucosamine(anhydrous)N-Acetylmuramyl-tripeptide amidase | N-Acetyl-D-glucosamine(anhydrous)N-Acetylmuramyl-tripeptide + H2O → L-alanine-D-glutamate-meso-2,6-diaminoheptanedioate + N-Acetyl-D-glucosamine(anhydrous)N-Acetylmuramic acid | cytosol | - | ampD | -
N-Acetyl-D-glucosamine(anhydrous)N-Acetylmuramyl-tripeptide beta -1,4-N-acetylglucosaminidase | N-Acetyl-D-glucosamine(anhydrous)N-Acetylmuramyl-tripeptide + H2O → N-Acetyl-D-glucosamine + 1,6-anhydrous-N-Acetylmuramyl-tripeptide | cytosol | - | nagZ | -
Anhydrous-N-Acetylmuramyl-tripeptide amidase | 1,6-anhydrous-N-Acetylmuramyl-tripeptide + H2O → L-alanine-D-glutamate-meso-2,6-diaminoheptanedioate + 1,6-anhydrous-N-Acetylmuramate | cytosol | - | ampD | -
Murein D,D-endopeptidase (murein3px4p) (periplasm) | H2O + Two disacharide linked murein units, tripeptide crosslinked tetrapeptide (A2pm->D-ala) (middle of chain) → Two linked disacharide tetrapeptide and tripeptide murein units (uncrosslinked, middle of chain) | periplasm | - | dacB or mepA or pbpG | -
Murein lytic transglycosylase (murein4p3p) (periplasm) | Two linked disacharide tetrapeptide and tripeptide murein units (uncrosslinked, middle of chain) → N-Acetyl-D-glucosamine(anhydrous)N-Acetylmuramyl-tripeptide + N-Acetyl-D-glucosamine(anhydrous)N-Acetylmuramyl-tetrapeptide | periplasm | - | emtA or mltF or mltC or slt or mltA or mltB | -
N-Acetyl-D-glucosamine(anhydrous)N-Acetylmuramyl-tetrapeptide amidase (periplasm) | N-Acetyl-D-glucosamine(anhydrous)N-Acetylmuramyl-tetrapeptide + H2O → L-alanine-D-glutamate-meso-2,6-diaminoheptanedioate-D-alanine + N-Acetyl-D-glucosamine(anhydrous)N-Acetylmuramic acid | periplasm | - | amiA or amiC or amiB | -
Tetrapeptide L,D-carboxypeptidase (periplasm) | L-alanine-D-glutamate-meso-2,6-diaminoheptanedioate-D-alanine + H2O → L-alanine-D-glutamate-meso-2,6-diaminoheptanedioate + D-Alanine | periplasm | - | - | -
Tetrapeptide (LalaDgluMdapDala) transport via ABC system (periplasm) | L-alanine-D-glutamate-meso-2,6-diaminoheptanedioate-D-alanine [periplasm] + ATP [cytosol] + H2O [cytosol] → L-alanine-D-glutamate-meso-2,6-diaminoheptanedioate-D-alanine [cytosol] + ADP [cytosol] + H+ [cytosol] + Phosphate [cytosol] | several | - | oppA and oppB and oppC and oppD and oppF | -
Tetrapeptide L,D-carboxypeptidase | L-alanine-D-glutamate-meso-2,6-diaminoheptanedioate-D-alanine + H2O → L-alanine-D-glutamate-meso-2,6-diaminoheptanedioate + D-Alanine | cytosol | - | ldcA | -
UDP-N-acetylmuramate:L-alanyl-gamma-D-glutamyl-meso-diaminopimelate-D-alanine ligase | L-alanine-D-glutamate-meso-2,6-diaminoheptanedioate-D-alanine + ATP + UDP-N-acetylmuramate → ADP + H+ + Phosphate + UDP-N-acetylmuramoyl-L-alanyl-D-gamma-glutamyl-meso-2,6-diaminopimelate-D-alanine | cytosol | - | mpl | -
UDP-N-acetylmuramoyl-L-alanyl-D-gamma-glutamyl-meso-2,6-diaminopimelate-D-alanine L,D-carboxypeptidase | H2O + UDP-N-acetylmuramoyl-L-alanyl-D-gamma-glutamyl-meso-2,6-diaminopimelate-D-alanine → D-Alanine + UDP-N-acetylmuramoyl-L-alanyl-D-gamma-glutamyl-meso-2,6-diaminopimelate | cytosol | - | ldcA | -
N-Acetyl-D-glucosamine(anhydrous)N-Acetylmuramyl-tetrapeptide L,D-carboxypeptidase (periplasmic) | N-Acetyl-D-glucosamine(anhydrous)N-Acetylmuramyl-tetrapeptide + H2O → D-Alanine + N-Acetyl-D-glucosamine(anhydrous)N-Acetylmuramyl-tripeptide | periplasm | - | - | -
GlcNAc-anhMurNAc tetrapeptide transport in via proton symport (periplasm) | N-Acetyl-D-glucosamine(anhydrous)N-Acetylmuramyl-tetrapeptide [periplasm] + H+ [periplasm] → N-Acetyl-D-glucosamine(anhydrous)N-Acetylmuramyl-tetrapeptide [cytosol] + H+ [cytosol] | several | - | ampG | -
N-Acetyl-D-glucosamine(anhydrous)N-Acetylmuramyl-tetrapeptide amidase | N-Acetyl-D-glucosamine(anhydrous)N-Acetylmuramyl-tetrapeptide + H2O → L-alanine-D-glutamate-meso-2,6-diaminoheptanedioate-D-alanine + N-Acetyl-D-glucosamine(anhydrous)N-Acetylmuramic acid | cytosol | - | ampD | -
N-Acetyl-D-glucosamine(anhydrous)N-Acetylmuramyl-tetrapeptide L,D-carboxypeptidase | N-Acetyl-D-glucosamine(anhydrous)N-Acetylmuramyl-tetrapeptide + H2O → D-Alanine + N-Acetyl-D-glucosamine(anhydrous)N-Acetylmuramyl-tripeptide | cytosol | - | ldcA | -
N-Acetyl-D-glucosamine(anhydrous)N-Acetylmuramyl-tetrapeptide beta -1,4-N-acetylglucosaminidase | N-Acetyl-D-glucosamine(anhydrous)N-Acetylmuramyl-tetrapeptide + H2O → N-Acetyl-D-glucosamine + 1,6-anhydrous-N-Acetylmuramyl-tetrapeptide | cytosol | - | nagZ | -
Anhydrous-N-Acetylmuramyl-tetrapeptide amidase | 1,6-anhydrous-N-Acetylmuramyl-tetrapeptide + H2O → L-alanine-D-glutamate-meso-2,6-diaminoheptanedioate-D-alanine + 1,6-anhydrous-N-Acetylmuramate | cytosol | - | ampD | -
Anhydrous-N-Acetylmuramyl-tetrapeptide L,D-carboxypeptidase | 1,6-anhydrous-N-Acetylmuramyl-tetrapeptide + H2O → D-Alanine + 1,6-anhydrous-N-Acetylmuramyl-tripeptide | cytosol | - | ldcA | -
Murein D,D-endopeptidase (murein5px4p) (periplasm) | H2O + Two disacharide linked murein units, pentapeptide crosslinked tetrapeptide (A2pm->D-ala) (middle of chain) → Two linked disacharide pentapeptide and tetrapeptide murein units (uncrosslinked, middle of chain) | periplasm | - | dacB or mepA or pbpG | -
Murein D,D-endopeptidase (murein4px4px4p) (periplasm) | H2O + Three disacharide linked murein units (tetrapeptide crosslinked tetrapeptide (A2pm->D-ala) & tetrapeptide corsslinked tetrapeptide (A2pm->D-ala)) (middle of chain) → Three disacharide linked murein units (tetrapeptide crosslinked tetrapeptide (A2pm->D-ala), one uncrosslinked tetrapaptide) (middle of chain) | periplasm | - | dacB or mepA or pbpG | -
Murein lytic transglycosylase (murein4px4p4p) (periplasm) | Three disacharide linked murein units (tetrapeptide crosslinked tetrapeptide (A2pm->D-ala), one uncrosslinked tetrapaptide) (middle of chain) → N-Acetyl-D-glucosamine(anhydrous)N-Acetylmuramyl-tetrapeptide + Two disacharide linked murein units, tetrapeptide corsslinked tetrapeptide (A2pm->D-ala) (middle of chain) | periplasm | - | mltB or emtA or mltC or mltF or slt or mltA | -
Murein D,D-endopeptidase (murein4px4p) (periplasm) | H2O + Two disacharide linked murein units, tetrapeptide corsslinked tetrapeptide (A2pm->D-ala) (middle of chain) → Two linked disacharide tetrapeptide murein units (uncrosslinked, middle of chain) | periplasm | - | dacB or mepA or pbpG | -
Murein lytic transglycosylase (murein4p4p) (periplasm) | Two linked disacharide tetrapeptide murein units (uncrosslinked, middle of chain) → 2 N-Acetyl-D-glucosamine(anhydrous)N-Acetylmuramyl-tetrapeptide | periplasm | - | mltF or mltC or slt or mltA or mltB or emtA | -

Subsystem: Murein Recycling